ZDB-PUB-180530-37 Hippo and ALPM development
Organism: Danio rerio
Type: Gene Ontology causal activity model

Steps, upstream to downstream:
1. activity of lats1 [genetic interaction, mutant phenotype: PMID 29809141]
   part of: hippo signaling [PMID 29809141]
   is causally upstream of, negative effect (-) step 5 (BMP signaling pathway) [genetic interaction, mutant phenotype: PMID 29809141]
2. activity of yap1 [genetic interaction, mutant phenotype: PMID 29809141]
   part of: hippo signaling [PMID 29809141]
   is causally upstream of, positive effect (+) step 5 (BMP signaling pathway) [genetic interaction, mutant phenotype: PMID 29809141]
3. activity of wwtr1 [genetic interaction, mutant phenotype: PMID 29809141]
   part of: hippo signaling [PMID 29809141]
   is causally upstream of, positive effect (+) step 5 (BMP signaling pathway) [genetic interaction, mutant phenotype: PMID 29809141]
4. activity of lats2 [genetic interaction, mutant phenotype: PMID 29809141]
   part of: hippo signaling [PMID 29809141]
   is causally upstream of, negative effect (-) step 5 (BMP signaling pathway) [genetic interaction, mutant phenotype: PMID 29809141]
5. BMP signaling pathway
   occurs in: anterior lateral plate mesoderm [PMID 29809141]
   part of: secondary heart field specification [PMID 29809141]

Gene products: lats1, lats2, wwtr1, yap1